Nat2: innate immunity interactions
Curated in InnateDB. Organism: Mus musculus.

Nat2 interacts with Irf8 (physical association; Nat2 dna). chromatin immunoprecipitation array, macrophage, ascites, PMID 21731497